A compound

## Properties
- Formula: C11H21N3O5
- Exact mass: 275.1481
- Mol weight: 275.30

## Reactions
- UDP-2-acetamido-4-(D-alanylamino)-2,4,6-trideoxy-alpha-D-mannopyranose + H2O <=> this compound + UDP (R12559, EC 3.6.1.-)
- this compound + Phosphoenolpyruvate + H2O <=> 5-N-Acetyl-7-N-(D-alanyl)-legionaminic acid + Orthophosphate (R12567, EC 2.5.1.-)

## Pathways
- O-Antigen nucleotide sugar biosynthesis (map00541)
- Metabolic pathways (map01100)
- Biosynthesis of nucleotide sugars (map01250)

## Modules
- CMP-Leg5Ac7Ala biosynthesis, UDP-GlcNAc => CMP-Leg5Ac7Ala (M01012)

This compound is 2-Acetamido-4-(D-alanylamino)-2,4,6-trideoxy-D-mannopyranose.
KEGG compound C22249

## Cross-references
- ChEBI: 230028
